Reaction: UDP + a ganglioside GT1c (d18:1(4E)) = GT2 + UDP-D-galactose
Not balanced or not checked.
Compounds:
- UDP (MNXM1102130; keggG:G10619)
- a ganglioside GT1c (d18:1(4E)) (MNXM9302; chebi:87789), C78H127N5O47*, charge -3, SMILES [*]C(=O)N[C@@H](CO[C@@H]1O[C@H](CO)[C@@H](O[C@@H]2O[C@H](CO)[C@H](O[C@@H]3O[C@H](CO)[C@H](O)[C@H](O[C@@H]4O[C@H](CO)[C@H](O)[C@H](O)[C@H]4O)[C@H]3NC(C)=O)[C@H](O[C@]3(C(=O)[O-])C[C@H](O)[C@@H](NC(C)=O)[C@H]([C@H](O)[C@@H](CO)O[C@]4(C(=O)[O-])C[C@H](O)[C@@H](NC(C)=O)[C@H]([C@H](O)[C@@H](CO)O[C@]5(C(=O)[O-])C[C@H](O)[C@@H](NC(C)=O)[C@H]([C@H](O)[C@H](O)CO)O5)O4)O3)[C@H]2O)[C@H](O)[C@H]1O)[C@H](O)/C=C/CCCCCCCCCCCCC
- GT2 (MNXM163402; keggG:G00119)
- UDP-D-galactose (MNXM741191; keggG:G10609)

The same reaction in each source database:
- KEGG: UDP-D-galactose + GT2 <=> UDP + GT1c

Names: ganglioside galactosyltransferase
EC numbers: 2.4.1.62 (ganglioside galactosyltransferase)
Source identifiers: KEGG R05953
MetaNetX MNXR153066
